RbsR regulon
Corynebacterium efficiens YS-314, RegPrecise 3

Biological process: Ribose utilization
Effector: Ribose
Regulator family: LacI
Regulator locus tag: CE1349
Regulog: RbsR - Corynebacteriaceae
Regulator type: Transcription factor
Regulation mode: repressor
Size: 5 genes in 2 operons
Method: comparative genomics reconstruction; positions are relative to the first gene's start codon

Regulated operons:
- uriR-rbsK-uriT-uriH. Site: AATGTAAACGTTTACATC at -49 (score 5.3). Genes: uriR (CE1485): Pyrimidine utilization transcriptional regulator UriR, LacI family; rbsK (CE1484): Ribokinase (EC 2.7.1.15); uriT (CE1483): Uridine transporter; uriH (CE1482): Inosine-uridine preferring nucleoside hydrolase (EC 3.2.2.1).
- rbsR. Site: GGTGCAAACGATTGCCCT at -18 (score 5.4). Genes: rbsR (CE1349): Transcriptional repressor of ribose utilization, LacI family.
